Organism: Pyrococcus furiosus (strain ATCC 43587 / DSM 3638 / JCM 8422 / Vc1)

Member: Dolichol-phosphate mannosyltransferase, gene PF0058, UniProt Q8U4M3, EC 2.4.1.83
  a di-trans,poly-cis-dolichyl phosphate + GDP-alpha-D-mannose = a di-trans,poly-cis-dolichyl beta-D-mannosyl phosphate + GDP [RHEA:21184] PMID:28743912
  Cofactors: Mg(2+), Mn(2+), Ca(2+)
  Location: Cell membrane; Multi-pass membrane protein
  Function: Transfers mannose from GDP-mannose to dolichol monophosphate to form dolichol phosphate mannose (Dol-P-Man) which is the mannosyl donor in pathways leading to N-glycosylation, glycosyl phosphatidylinositol membrane anchoring, and O-mannosylation of proteins.
  Evidence for the pathway: curator inference (PMID:28743912)
Member: Dolichyl-phosphooligosaccharide-protein glycotransferase 1, gene aglB1 (PF0156), UniProt Q8U4D2, EC 2.4.99.21
  an archaeal dolichyl phosphooligosaccharide + [protein]-L-asparagine = an archaeal dolichyl phosphate + a glycoprotein with the oligosaccharide chain attached by N-beta-D-glycosyl linkage to a protein L-asparagine. PMID:18046457
  Cofactors: Mn(2+), Mg(2+)
  Location: Cell membrane; Multi-pass membrane protein
  Evidence for the pathway: curator inference (PMID:18046457)
Member: Dolichyl-phosphooligosaccharide-protein glycotransferase 2, gene aglB2 (PF0411), UniProt Q8U3P6, EC 2.4.99.21
  an archaeal dolichyl phosphooligosaccharide + [protein]-L-asparagine = an archaeal dolichyl phosphate + a glycoprotein with the oligosaccharide chain attached by N-beta-D-glycosyl linkage to a protein L-asparagine.
  Cofactors: Mn(2+), Mg(2+)
  Location: Cell membrane; Multi-pass membrane protein
  Function: Oligosaccharyl transferase (OST) that catalyzes the initial transfer of a defined glycan (ManNAcXyl(2)GlcAMan(2)GalNAc in P.furiosus) from the lipid carrier dolichol-monophosphate to an asparagine residue within an Asn-Xaa-Ser/Thr consensus motif in nascent polypeptide chains, the first step in protein N-glycosylation.
  Evidence for the pathway: by similarity

Pathway: protein glycosylation (protein modification) in Pyrococcus furiosus (strain ATCC 43587 / DSM 3638 / JCM 8422 / Vc1).
